EC 5.3.3.4: muconolactone DELTA-isomerase (BRENDA)
Reaction: (S)-5-oxo-2,5-dihydrofuran-2-acetate = 5-oxo-4,5-dihydrofuran-2-acetate
Class: Isomerases > Intramolecular oxidoreductases > Transposing C=C bonds
Synonyms: CATC, Isomerase, muconolactoneDELTA-, Methylmuconolactone isomerase, MI, MIase, MLI, MmlJ, Muconolactone DELTA-isomerase, Muconolactone isomerase
BRENDA pathways: phenol degradation
KEGG pathways: Benzoate degradation; Microbial metabolism in diverse environments
MetaCyc pathways: 4-methylcatechol degradation (ortho cleavage); catechol degradation to beta-ketoadipate

Ornston, L.N. The conversion of catechol and protocatechuate to beta-ketoadipate by Pseudomonas putida (1966), J. Biol. Chem., 241, 3795-3799.
Organisms: Pseudomonas putida
Substrates and products: muconolactone -> (5-oxo-4,5-dihydrofuran-2-yl)acetic acid
Specific activity: 707 µmol/min/mg
Molecular weight: 93000 Da (gel filtration)
pH optimum: 7.5-8.5
pH range: 7-9.5 (pH 7: about 80% of maximal activity, pH 9.5: about 70% of maximal activity)
Thermal stability: 55 °C (half-life: 2.5 h); 65 °C (rapid inactivation at)

Meagher, R.B.; Ornston, L.N. Relationships among enzymes of the beta-ketoadipate pathway. I. Properties of cis,cis-muconate-lactonizing enzyme and muconolactone isomerase from Pseudomonas putida (1973), Biochemistry, 12, 3523-3530.
Organisms: Pseudomonas putida
Natural substrates and products: enzyme of beta-ketoadipate pathway
Substrates and products: muconolactone -> (5-oxo-4,5-dihydrofuran-2-yl)acetic acid
Specific activity: 856 µmol/min/mg
Source tissue: culture condition:benzoate-grown cell
Subunits: x * 12000, SDS-PAGE
Molecular weight: 12000 Da (x * 12000, SDS-PAGE)

Patel, R.N.; Meagher, R.B.; Ornston, L.N. Relationship among enzymes of the beta-ketoadipate pathway. IV. Muconolactone isomerase from Acinetobacter calcoaceticus and Pseudomonas putida (1974), J. Biol. Chem., 249, 7410-7419.
Organisms: Acinetobacter calcoaceticus, Pseudomonas putida
Natural substrates and products: enzyme of beta-ketoadipate pathway [Pseudomonas putida, Acinetobacter calcoaceticus]
Substrates and products: muconolactone -> (5-oxo-4,5-dihydrofuran-2-yl)acetic acid [Pseudomonas putida, Acinetobacter calcoaceticus]
Specific activity: 750 µmol/min/mg [Acinetobacter calcoaceticus]
Subunits: x * 12000, SDS-PAGE [Acinetobacter calcoaceticus]; x * 11500, SDS-PAGE [Pseudomonas putida]
Molecular weight: 11500 Da (x * 11500, SDS-PAGE) [Pseudomonas putida]; 12000 Da (x * 12000, SDS-PAGE) [Acinetobacter calcoaceticus]; 94000 Da (gel filtration) [Pseudomonas putida]; 100000 Da (gel filtration) [Acinetobacter calcoaceticus]

Ornston, L.N. Conversion of catechol and protocatechuate to beta-ketoadipate (Pseudomonas putida) (1970), Methods Enzymol., 17A, 529-549.
Organisms: Pseudomonas putida, Pseudomonas putida A.3.12. / ATCC 12633
Natural substrates and products: enzyme of beta-ketoadipate pathway [Pseudomonas putida, Pseudomonas putida A.3.12. / ATCC 12633]
Substrates and products: muconolactone -> (5-oxo-4,5-dihydrofuran-2-yl)acetic acid [Pseudomonas putida, Pseudomonas putida A.3.12. / ATCC 12633]
KM: 0.08 mM for muconolactone [Pseudomonas putida]
Molecular weight: 93000 Da [Pseudomonas putida]
pH optimum: 7.5-9 [Pseudomonas putida]

Meagher, R.B. Purification and partial amino acid sequence of the cyanogen bromide fragments of muconolactone isomerase from Pseudomonas putida (1977), Biochim. Biophys. Acta, 494, 33-47.
Organisms: Pseudomonas putida, Pseudomonas putida PRS2113
Substrates and products: muconolactone -> (5-oxo-4,5-dihydrofuran-2-yl)acetic acid [Pseudomonas putida, Pseudomonas putida PRS2113]
Molecular weight: partial amino acid sequence of cyanogen bromide fragments of the enzyme [Pseudomonas putida]
Stability: resistant to proteolytic cleavage by trypsin [Pseudomonas putida]

Parke, D. Structural comparison of gamma-carboxymuconolactone decarboxylase and muconolactone isomerase from Pseudomonas putida (1979), Biochim. Biophys. Acta, 578, 145-154.
Organisms: Pseudomonas putida
Substrates and products: muconolactone -> (5-oxo-4,5-dihydrofuran-2-yl)acetic acid
Subunits: decamer (or dodecamer, 10 * or 12 * 11300, SDS-PAGE. Oligomer may be composed of two stacked discs of pentamers or hexamers); dodecamer (or decamer, 12 * or 10 * 11300, SDS-PAGE. Oligomer may be composed of two stacked discs of pentamers or hexamers)
Molecular weight: 11300 Da (or dodecamer, 10 * or 12 * 11300, SDS-PAGE. Oligomer may be composed of two stacked discs of pentamers or hexamers); 11300 Da (or decamer, 12 * or 10 * 11300, SDS-PAGE. Oligomer may be composed of two stacked discs of pentamers or hexamers); 111000 Da (sedimentation equilibrium ultracentrifugation)

Katz, B.A.; Ollis, D.; Wyckoff, H.W. Low resolution crystal structure of muconolactone isomerase. A decamer with a 5-fold symmetry axis (1985), J. Mol. Biol., 184, 311-318.
Organisms: Pseudomonas putida
Substrates and products: muconolactone -> (5-oxo-4,5-dihydrofuran-2-yl)acetic acid
Subunits: decamer (10 * 11000, crystallographic data, decamer with a 5fold symmetry axis)
Molecular weight: 11000 Da (10 * 11000, crystallographic data, decamer with a 5fold symmetry axis)
Crystal structure: low resolution crystal structure

Shanley, M.S.; Neidle, E.L.; Parales, R.E.; Ornston, L.N. Cloning and expression of Acinetobacter calcoaceticus catBCDE genes in Pseudomonas putida and Escherichia coli (1986), J. Bacteriol., 165, 557-563.
Organisms: Acinetobacter calcoaceticus
Substrates and products: muconolactone -> (5-oxo-4,5-dihydrofuran-2-yl)acetic acid
Cloning: expression in Pseudomonas putida and Escherichia coli

Chari, R.V.J.; Whitman, C.P.; Kozarich, J.W.; Ngai, K.L.; Ornston, L.N. Absolute stereochemical course of muconolactone DELTA-isomerase and of 4-carboxymuconolactone decarboxylase: A 1H NMR "Ricochet" analysis (1987), J. Am. Chem. Soc., 109, 5520-5521.
Organisms: Acinetobacter calcoaceticus, Pseudomonas putida
Reaction and mechanism: (+)-muconolactone = (4,5-dihydro-5-oxofuran-2-yl)-acetate (stereochemical course) [Pseudomonas putida, Acinetobacter calcoaceticus]
Substrates and products: muconolactone -> (5-oxo-4,5-dihydrofuran-2-yl)acetic acid [Pseudomonas putida, Acinetobacter calcoaceticus]

Aldrich, T.L.; Chakrabarty, A.M. Transcriptional regulation, nucleotide sequence, and localization of the promoter of the catBC operon in Pseudomonas putida (1988), J. Bacteriol., 170, 1297-1304.
Organisms: Pseudomonas putida
Natural substrates and products: enzyme is required for the dissimilation of benzoate to beta-ketoadipate
Substrates and products: muconolactone -> (5-oxo-4,5-dihydrofuran-2-yl)acetic acid
Cloning: catB and catC genes that encode EC 5.5.1.1. and EC 5.3.3.4 respectively, share a single inducible promoter which is located upstream of catB

Prucha, M.; Petersheim, A.; Pieper, D.H. Evidence for an isomeric muconolactone isomerase involved in the metabolism of 4-methylmuconolactone by Alcaligenes eutrophus JMP134 (1997), Arch. Microbiol., 168, 33-38.
Organisms: Cupriavidus necator, Cupriavidus necator JMP 134-1
Protein: basonym Alcaligenes eutrophus [Cupriavidus necator]
Substrates and products: (4R,5R)-(+/-)-5-chloro-3-methylmuconolactone -> 2-chloro(3-methyl-5-oxo-4,5-dihydrofuran-2-yl)acetic acid [Cupriavidus necator, Cupriavidus necator JMP 134-1]; (4R,5R/4S,5S)-(+/-)-5-chloro-3-methylmuconolactone -> 2-chloro(3-methyl-5-oxo-4,5-dihydrofuran-2-yl)acetic acid [Cupriavidus necator, Cupriavidus necator JMP 134-1]; (4R,5S)-(+)-5-chloromuconolactone -> (2S)-chloro(5-oxo-4,5-dihydrofuran-2-yl)acetic acid [Cupriavidus necator, Cupriavidus necator JMP 134-1]; (4R,5S)-(+/-)-5-chloro-3-methylmuconolactone -> (2S)-chloro(3-methyl-5-oxo-4,5-dihydrofuran-2-yl)acetic acid [Cupriavidus necator, Cupriavidus necator JMP 134-1]; muconolactone -> (5-oxo-4,5-dihydrofuran-2-yl)acetic acid ((4S)-(+)-muconolactone) [Cupriavidus necator, Cupriavidus necator JMP 134-1]
KM: 5.2 mM for (4R,5S)-(+)-5-Chloromuconolactone [Cupriavidus necator]; 8.9 mM for (4S)-(+)-muconolactone [Cupriavidus necator]; 9.8 mM for (4R,5R/4S,5S)-(+/-)-5-chloro-3-methylmuconolactone [Cupriavidus necator]
kcat: 267 s-1 for (4R,5R/4S,5S)-(+/-)-5-chloro-3-methylmuconolactone [Cupriavidus necator]; 317 s-1 for (4R,5S)-(+)-5-Chloromuconolactone [Cupriavidus necator]; 367 s-1 for (4S)-(+)-muconolactone [Cupriavidus necator]
Specific activity: 23.09 µmol/min/mg [Cupriavidus necator]
Source tissue: culture condition:4-methylmuconolactone-grown cell [Cupriavidus necator]
Subunits: x * 10300, SDS-PAGE [Cupriavidus necator]
Molecular weight: 10300 Da (x * 10300, SDS-PAGE) [Cupriavidus necator]; 89000 Da (gel filtration) [Cupriavidus necator]

Meagher, R.B.; Ngai, K.L.; Ornston, L.N. Muconolactone isomerase (1990), Methods Enzymol., 188, 130-133.
Organisms: Pseudomonas putida
Substrates and products: muconolactone -> (5-oxo-4,5-dihydrofuran-2-yl)acetic acid

Prucha, M.; Petersheim, A.; Timmis, K.N.; Pieper, D.H. Muconolactone isomerase of the 3-oxoadipate pathway catalyzes dechlorination of 5-chloro-substituted muconolactones (1996), Eur. J. Biochem., 237, 350-356.
Organisms: Cupriavidus necator, Cupriavidus necator JMP 134-1
Protein: basonym Alcaligenes eutrophus [Cupriavidus necator]
Natural substrates and products: (4S)-Muconolactone -> ? [Cupriavidus necator, Cupriavidus necator JMP 134-1]
Substrates and products: (4R,5R)-(+/-)-5-chloro-3-methylmuconolactone -> 2-chloro(3-methyl-5-oxo-4,5-dihydrofuran-2-yl)acetic acid [Cupriavidus necator, Cupriavidus necator JMP 134-1]; (4R,5R/4S,5S)-(+/-)-5-chloro-3-methylmuconolactone -> 2-chloro(3-methyl-5-oxo-4,5-dihydrofuran-2-yl)acetic acid [Cupriavidus necator]; (4R,5S)-(+)-5-chloromuconolactone -> (2S)-chloro(5-oxo-4,5-dihydrofuran-2-yl)acetic acid [Cupriavidus necator, Cupriavidus necator JMP 134-1]; (4R,5S)-(+/-)-5-chloro-3-methylmuconolactone -> (2S)-chloro(3-methyl-5-oxo-4,5-dihydrofuran-2-yl)acetic acid (preferred substrate over the natural substrate (4S)-muconolactone) [Cupriavidus necator, Cupriavidus necator JMP 134-1]; muconolactone -> (5-oxo-4,5-dihydrofuran-2-yl)acetic acid ((4S)-(+)-muconolactone) [Cupriavidus necator, Cupriavidus necator JMP 134-1]
Inhibitors (-): (4S,5S)-(+/-)-5-chloro-3-methylmuconolactone (isomerization of (4R,5R)-(+/-)-5-chloro-3-methylmuconolactone) [Cupriavidus necator]
KM: 0.66 mM for (4R,5R/4S,5S)-(+/-)-5-chloro-3-methylmuconolactone [Cupriavidus necator]; 6 mM for (4S)-(+)-muconolactone [Cupriavidus necator]; 10.3 mM for (4R,5S)-(+)-5-Chloromuconolactone [Cupriavidus necator]
kcat: 42.5 s-1 for (4R,5R/4S,5S)-(+/-)-5-chloro-3-methylmuconolactone [Cupriavidus necator]; 683 s-1 for (4S)-(+)-muconolactone [Cupriavidus necator]; 5950 s-1 for (4R,5S)-(+)-5-Chloromuconolactone [Cupriavidus necator]
Source tissue: culture condition:benzoate-grown cell [Cupriavidus necator]
Subunits: decamer (10 * 10100, SDS-PAGE) [Cupriavidus necator]
Molecular weight: 10100 Da (10 * 10100, SDS-PAGE) [Cupriavidus necator]
pH optimum: 9 (5R/4R,5S)-(+/-)-5-chloro-3-methylmuconolactone, more active in potassium sodium phosphate buffer than in Tris/HCl or borate buffer) [Cupriavidus necator]
Thermal stability: 70 °C (20 min, stable up to) [Cupriavidus necator]; 90 °C (20 min, 25% loss of activity) [Cupriavidus necator]; 100 °C [Cupriavidus necator]
Storage: 4°C, pH 7.5, 100 mM potassium sodium phosphate, 3 months stable [Cupriavidus necator]

Katti, S.K.; Katz, B.A.; Wyckoff, H.W. Crystal structure of muconolactone isomerase at 3.3 A resolution (1989), J. Mol. Biol., 205, 557-571.
Organisms: Pseudomonas putida
Substrates and products: muconolactone -> (5-oxo-4,5-dihydrofuran-2-yl)acetic acid
Crystal structure: crystal structure at 3.3 A resolution

Skiba, A.; Hecht, V.; Pieper, D.H. Formation of protoanemonin from 2-chloro-cis,cis-muconate by the combined action of muconate cycloisomerase and muconolactone isomerase (2002), J. Bacteriol., 184, 5402-5409.
Organisms: Cupriavidus necator, Cupriavidus necator JMP 134-1
Protein: JMP134 [Cupriavidus necator, Cupriavidus necator JMP 134-1]
Natural substrates and products: formation of protoanemonin from 2-chloro-cis,cis-muconate by the combined action of muconate cycloisomerase and muconolactone isomerase [Cupriavidus necator, Cupriavidus necator JMP 134-1]
Substrates and products: (4R,5R)-5-chloro-3-methylmuconolactone -> ? [Cupriavidus necator, Cupriavidus necator JMP 134-1]; (4R,5S)-5-chloromuconolactone -> ? [Cupriavidus necator, Cupriavidus necator JMP 134-1]; (4S)-2-chloromuconolactone -> ? [Cupriavidus necator, Cupriavidus necator JMP 134-1]; (4S)-muconolactone -> 5-oxo-3,4-dihydrofuran-2-acetate [Cupriavidus necator, Cupriavidus necator JMP 134-1]
KM: 0.66 mM for (4R,5R)-5-chloro-3-methylmuconolactone (pH 7.5, 25°C) [Cupriavidus necator]; 3.6 mM for (4S)-2-chloromuconolactone (pH 7.5, 25°C) [Cupriavidus necator]; 6 mM for (4S)-muconolactone (pH 7.5, 25°C) [Cupriavidus necator]; 10.3 mM for (4R,5S)-5-chloromuconolactone (pH 7.5, 25°C) [Cupriavidus necator]
kcat: 0.03-0.55 s-1 for (4S)-2-chloromuconolactone (pH 7.5, 25°C) [Cupriavidus necator]; 7.17 s-1 for (4S)-2-chloromuconolactone (pH 7.5, 25°C) [Cupriavidus necator]; 42.5 s-1 for (4R,5R)-5-chloro-3-methylmuconolactone (pH 7.5, 25°C) [Cupriavidus necator]; 286 s-1 for (4S)-muconolactone (pH 7.5, 25°C) [Cupriavidus necator]; 5950 s-1 for (4R,5S)-5-chloromuconolactone (pH 7.5, 25°C) [Cupriavidus necator]
Names used: MLI [Cupriavidus necator]

Matsumura, E.; Sakai, M.; Hayashi, K.; Murakami, S.; Takenaka, S.; Aoki, K. Constitutive expression of catABC genes in the aniline-assimilating bacterium Rhodococcus species AN-22: production, purification, characterization and gene analysis of CatA, CatB and CatC (2006), Biochem. J., 393, 219-226.
Organisms: Rhodococcus sp., Rhodococcus sp. AN-22
Natural substrates and products: constitutive enzyme [Rhodococcus sp., Rhodococcus sp. AN-22]
Substrates and products: muconolactone -> (5-oxo-4,5-dihydrofuran-2-yl)acetic acid [Rhodococcus sp., Rhodococcus sp. AN-22]
KM: 0.64 mM for muconolactone [Rhodococcus sp.]
kcat: 66.67 s-1 for muconolactone [Rhodococcus sp.]
Specific activity: 860 µmol/min/mg [Rhodococcus sp.]
Subunits: octamer (8 * 12000, SDS-PAGE) [Rhodococcus sp.]
Molecular weight: 12000 Da (8 * 12000, SDS-PAGE) [Rhodococcus sp.]; 100000 Da (gel filtration) [Rhodococcus sp.]
pH stability: 7-10.5 (stable) [Rhodococcus sp.]
Thermal stability: 90 °C (pH 8.0, 10 min, enzyme maintains more than 80% of activity) [Rhodococcus sp.]; 95 °C (pH 8.0, 10 min, enzyme maintains 64% of activity) [Rhodococcus sp.]
Names used: CATC [Rhodococcus sp.]

Marin, M.; Perez-Pantoja, D.; Donoso, R.; Wray, V.; Gonzalez, B.; Pieper, D.H. Modified 3-oxoadipate pathway for the biodegradation of methylaromatics in Pseudomonas reinekei MT1 (2010), J. Bacteriol., 192, 1543-1552.
Organisms: Pseudomonas reinekei
Protein: BVK86_00410 (C5MR75)
Natural substrates and products: (S)-5-oxo-2,5-dihydrofuran-2-acetate -> 5-oxo-4,5-dihydrofuran-2-acetate; 3-methylmuconolactone -> 4-methyl-3-oxoadipate enol-lactone; muconolactone -> 3-oxoadipate enol-lactone
Function: metabolism (the mml gene cluster consists of 10 genes encoding enzymes involved in the metabolism of 4-methylmuconolactone)
Molecular weight: 10000 Da (determined by SDS-PAGE)
Cloning: a 75-bp and a 125-bp fragment of the mmlJ gene are cloned into the vector pGEM-T Easy
Purification: MmlJ is partially purified by anion exchange chromatography using a MonoQ HR 5/5 column
Names used: Methylmuconolactone isomerase; MmlJ; Muconolactone isomerase

de Moreno, M.; Sanchez-Porro, C.; Piubeli, F.; Frias, L.; Garcํa, M.; Mellado, E. Cloning, characterization and analysis of cat and ben genes from the phenol degrading halophilic bacterium Halomonas organivorans (2011), PLoS ONE, 6, e21049.
Organisms: Halomonas organivorans
Expression: up-regulated (the cat genes are induced by phenol and benzoate)
Cloning: expressed in Escherichia coli strain H7
Purification: ammonium sulfate precipitation
Names used: CATC